A drug group

Class
- Neuropsychiatric agent

Name of this drug group: Muscarinic cholinergic receptor agonist
KEGG drug group DG01490

Members
- D00524  Carbachol (JAN/USP/INN)  <US>
- Bethanechol
- C06850  Bethanechol
- D01000  Bethanechol chloride (JP18/USP)  <JP/US>
- Pilocarpine
- D00525  Pilocarpine (JAN/USP)
- D02200  Pilocarpine hydrochloride (JP18/USP)  <JP/US>
- D05478  Pilocarpine nitrate (USP)
- D08376  Pilocarpine borate
- D07349  Choline alfoscerate (INN)
- Cevimeline
- D07667  Cevimeline (INN)
- D00661  Cevimeline hydrochloride (USAN); Cevimeline hydrochloride hydrate (JAN)  <JP/US>
- Aceclidine
- D02750  Aceclidine (USAN/INN)
- D13152  Aceclidine hydrochloride  <US>
- Acetylcholine
- C01996  Acetylcholine
- D00999  Acetylcholine chloride (JP18/USP/INN)  <JP/US>
- Methacholine
- C07471  Methacholine
- D04970  Methacholine chloride (JAN/USP/INN)  <JP/US>
- Carpronium
- D01175  Carpronium chloride (JAN/INN)  <JP>
- D09752  Carpronium chloride hydrate (JAN)  <JP>
- Aclatonium
- C20131  Aclatonium
- D01955  Aclatonium napadisilate (JAN)
- Xanomeline
- D06330  Xanomeline (USAN)
- D06331  Xanomeline tartrate (USAN)
- Direclidine
- D13221  Direclidine (USAN/INN)
- D13222  Direclidine citrate (USAN)
- D02876  Alvameline maleate (USAN)
- D05035  Milameline hydrochloride (USAN)
- D05779  Sabcomeline hydrochloride (USAN)
- D06000  Talsaclidine fumarate (USAN)
- D06015  Tazomeline citrate (USAN)
